MNXR114853: protein N-terminal glutamine amidohydrolase

Reaction: H(+) + L-Glutaminyl-peptide + H2O = NH4(+) + L-Glutamyl-protein
Mass and charge balanced.
Compounds:
- H(+) (MNXM1; mnx:PROTON), H, charge 1, SMILES [H+]
- L-Glutaminyl-peptide (MNXM729169; keggC:C02986), C9H14N4O5*2, charge 0, SMILES [*][C@H](NC(=O)[C@H]([*])NC(=O)[C@@H](N)CCC(N)=O)C(=O)O
- H2O (WATER; mnx:WATER), H2O, charge 0, SMILES [H]O[H]
- NH4(+) (MNXM729302; chebi:28938), H4N, charge 1, SMILES [H][N+]([H])([H])[H]
- L-Glutamyl-protein (MNXM729808; keggC:C21456), C9H13N3O6*2, charge 0, SMILES [*][C@H](NC(=O)[C@H]([*])NC(=O)[C@@H](N)CCC(=O)O)C(=O)O
EC numbers: 3.5.1.122 (protein N-terminal glutamine amidohydrolase)

The same reaction in each source database:
- KEGG R11560 (protein N-terminal glutamine amidohydrolase): L-Glutaminyl-peptide + H2O <=> L-Glutamyl-protein + Ammonia
